Cd209c (MGI:MGI:2157945)
GO-CAM causal activity model. Organism: Mus musculus.

Annotated activities:
- Cd209c has D-mannose binding [PMID 16682406]